A human signalling or metabolic network element (an asterisk marks a variant)

## Definition
ATP(cyto) -- SLC17A9 -> ATP(vesicular)

## Steps
(1) ATP(cyto) (ATP) is converted or moved to ATP(vesicular) (ATP) by SLC17A9.

## Metabolites
- ATP (C00002)

## Genes
- SLC17A9; solute carrier family 17 member 9 (GeneID 63910)

Name of this network: Transport of ATP, SLC17A9
KEGG network element N01911, Homo sapiens
Type: Reference

## Network maps
- Neuroactive ligand signaling (nt06544)

## Pathways
- Neuroactive ligand signaling (hsa04082)

## References
- Rassendren F and Audinat E. Purinergic signaling in epilepsy. J Neurosci Res 94:781-93 (2016) PMID:27302739
- Huang Z et al. From purines to purinergic signalling: molecular functions and human diseases. Signal Transduct Target Ther 6:162 (2021) PMID:33907179
